Organism: Ralstonia
Source: RegPrecise 3
Regulator type: Transcription factor
Regulation mode: repressor (activator)
Genomes: Cupriavidus taiwanensis (2 genes); Ralstonia eutropha JMP134 (2 genes); Ralstonia metallidurans CH34 (2 genes); Ralstonia solanacearum GMI1000 (4 genes); Ralstonia eutropha H16 (2 genes); Ralstonia pickettii 12J (4 genes)
Most common sites: ATGTAGAGATTCTACAT, ATGTAGAATCTCTACAT, CTGTAGAAAATCTACAG, CTGTAGATTTTCTACAG, ATGTAGATATTCTACAA, ATGTAGAAAATCTACAT

Regulated gene orthologs, most conserved first:
- edd (Phosphogluconate dehydratase (EC 4.2.1.12)): 6 of 6 genomes (RALTA_A1158, Reut_A1081, Rmet_1045, RSp1560, H16_A1178, Rpic_4868)
- hexR (Central carbohydrate metabolism transcription regulator HexR, RpiR family): 4 of 6 genomes (RALTA_A1157, Reut_A1080, Rmet_1044, H16_A1177)
- zwf (Glucose-6-phosphate 1-dehydrogenase (EC 1.1.1.49)): 2 of 6 genomes (RSp1559, Rpic_4867)
- pgl (6-phosphogluconolactonase (EC 3.1.1.31), eukaryotic type): 2 of 6 genomes (RSp1558, Rpic_4866)
- glk (Glucokinase (EC 2.7.1.2)): 2 of 6 genomes (RSp1557, Rpic_4865)

Regulog: HexR - Ralstonia
Biological process: Central carbohydrate metabolism
Effector: 2-keto-3-deoxy-6-phosphogluconate
Regulator family: RpiR
